# auraviketone lyase (decyclizing)
KEGG reaction R06676

[Equation]
Methyl nogalonate <=> Auraviketone

[Compounds]
* Methyl nogalonate (C12415, C21H16O8)
* Auraviketone (C12417, C21H16O8)

[Substrate-product pairs]
* Methyl nogalonate / Auraviketone (RC01671)

[Pathways]
* Biosynthesis of type II polyketide products (map01057)
* Biosynthesis of secondary metabolites (map01110)

[Enzymes]
* aklanonic acid methyl ester cyclase (EC 5.5.1.23)

[Orthologs]
* nogalonic acid methyl ester cyclase / aklanonic acid methyl ester cyclase (snoaL, dnrD, K15943)

[Comment]
* cyclase, aknH (acmA)
